Ortholog: pyridinol guanylyltransferase
KEGG ortholog K28007
Symbol: hcgB
EC: 2.7.7.109

## Functional classification
KEGG Orthology (KO) > Not Included in Pathway or Brite > Unclassified: metabolism > Enzymes with EC numbers
Enzymes > 2. Transferases > 2.7  Transferring phosphorus-containing groups > 2.7.7  Nucleotidyltransferases > 2.7.7.109  pyridinol guanylyltransferase

## Cross-references
COG: COG4019

## References
Arriaza-Gallardo FJ et al. The Function of Two Radical-SAM Enzymes, HcgA and HcgG, in the Biosynthesis of the [Fe]-Hydrogenase Cofactor. Angew Chem Int Ed Engl 61:e202213239 (2022) doi:10.1002/anie.202213239
Arriaza-Gallardo FJ et al. [Fe]-Hydrogenase, Cofactor Biosynthesis and Engineering. Chembiochem 24:e202300330 (2023) doi:10.1002/cbic.202300330
Fujishiro T et al. Identification of the HcgB enzyme in [Fe]-hydrogenase-cofactor biosynthesis. Angew Chem Int Ed Engl 52:12555-8 (2013) doi:10.1002/anie.201306745
Bai L et al. Towards artificial methanogenesis: biosynthesis of the [Fe]-hydrogenase cofactor and characterization of the semi-synthetic hydrogenase. Faraday Discuss 198:37-58 (2017) doi:10.1039/c6fd00209a
